Reaction: L-proline (MNXM114) + ATP (MNXM3) + a tRNAPro (MNXM90667) = diphosphate (MNXM11) + AMP (MNXM728294) + L-Prolyl-tRNA(Pro) (MNXM732982)
Not balanced or not checked.

The same reaction in each source database:
- BiGG: AMP C10H12N5O7P + Diphosphate + L-Prolyl-tRNA(Pro) = ATP C10H12N5O13P3 + L-Proline + TRNA(Pro)
- BiGG: AMP C10H12N5O7P + H+ + Diphosphate + L-Prolyl-tRNA(Pro) = ATP C10H12N5O13P3 + L-Proline + TRNA(Pro)

Names: Prolyl-tRNA synthetase; Prolyl tRNA synthetase; proline--tRNA ligase
EC numbers: 6.1.1.15 (proline--tRNA ligase)
Source identifiers: BiGG PROTRS, BiGG PROTRS_1
MetaNetX MNXR146134
